grk5l (ZFIN:ZDB-GENE-081105-95)
Organism: Danio rerio
Type: Gene Ontology causal activity model

Annotated activities:
- grk5l acts causally upstream of or within determination of left/right symmetry [mutant phenotype: PMID 23972986]
- grk5l acts causally upstream of or within regulation of cilium assembly [mutant phenotype: PMID 23972986]
- grk5l acts causally upstream of or within determination of pancreatic left/right asymmetry [mutant phenotype: PMID 27618959]
- grk5l acts causally upstream of or within heart looping [mutant phenotype: PMID 27618959]
- grk5l acts causally upstream of or within negative regulation of TOR signaling [mutant phenotype: PMID 23972986]
Other statements:
- grk5l (located in plasma membrane) [direct assay: PMID 27618959]